Ntf5 (MGI:MGI:97381)
GO-CAM causal activity model. Organism: Mus musculus.

Annotated activities:
- Ntf5 acts causally upstream of or within epidermis development [mutant phenotype: PMID 9973328]
- Ntf5 acts causally upstream of or within negative regulation of programmed cell death [direct assay: PMID 24378336]
- Ntf5 acts causally upstream of or within adult locomotory behavior [mutant phenotype: PMID 10681461]
- Ntf5 acts causally upstream of or within ganglion mother cell fate determination [mutant phenotype: PMID 10681461]
- Ntf5 acts causally upstream of or within long-term memory [mutant phenotype: PMID 10869436]
- Ntf5 acts causally upstream of or within innervation [direct assay: PMID 24378336]
- Ntf5 acts causally upstream of or within taste bud development [direct assay: PMID 24378336]
- Ntf5 acts causally upstream of or within mechanoreceptor differentiation (occurs in fibula; results in acquisition of features of mechanoreceptor cell) [genetic interaction: PMID 15376326]
- Ntf5 acts causally upstream of or within sensory organ boundary specification [mutant phenotype: PMID 10479455]
- Ntf5 has neurotrophin p75 receptor binding [author statement supported by traceable reference: PMID 8873083]